enabled by SNF12 Scer
GO-CAM causal activity model. Organism: Saccharomyces cerevisiae S288C.
Gene products: CPX-1150, SNF12

Activities:
1. structural molecule activity, enabled by SNF12 [mutant phenotype: PMID 28249159]
   occurs in: chromatin [PMID 28249159]
   output: CPX-1150 [PMID 28249159]
   part of: chromatin remodeling [PMID 28249159]